RPS15: innate immunity interactions
Curated in InnateDB. Organism: Homo sapiens.

RNF2 interacts with RPS15 (physical association). coimmunoprecipitation, epithelial cell, prostate gland, PMID 24457600; affinity chromatography technology, PMID 24457600